L-glutamyl-[protein] + L-glutamate + ATP = gamma-L-glutamyl-L-glutamyl-[protein] + ADP + phosphate + H(+)
Rhea reaction RHEA:60144

Left side:
- L-glutamyl-[protein]: GENERIC:10208; reactive part L-glutamate residue (CHEBI:29973)
- L-glutamate [L-glutamate(1−)]: CHEBI:29985; formula C5H8NO4, charge -1; SMILES [NH3+][C@@H](CCC(=O)[O-])C(=O)[O-]
- ATP [ATP(4−)]: CHEBI:30616; formula C10H12N5O13P3, charge -4; SMILES Nc1ncnc2c1ncn2[C@@H]1O[C@H](COP(=O)([O-])OP(=O)([O-])OP(=O)([O-])[O-])[C@@H](O)[C@H]1O
Right side:
- gamma-L-glutamyl-L-glutamyl-[protein]: GENERIC:15517; reactive part gamma-L-glutamyl-L-glutamate residue (CHEBI:143622)
- ADP [ADP(3−)]: CHEBI:456216; formula C10H12N5O10P2, charge -3; SMILES Nc1ncnc2c1ncn2[C@@H]1O[C@H](COP(=O)([O-])OP(=O)([O-])[O-])[C@@H](O)[C@H]1O
- phosphate [hydrogenphosphate]: CHEBI:43474; formula HO4P, charge -2; SMILES O=P([O-])([O-])O
- H(+) [hydron]: CHEBI:15378; formula H, charge 1; SMILES [H+]
Reaction SMILES (left to right): *N[C@@H](CCC(=O)[O-])C(*)=O.[NH3+][C@@H](CCC(=O)[O-])C(=O)[O-].NC1=NC=NC2=C1N=CN2[C@@H]1O[C@H](COP(=O)([O-])OP(=O)([O-])OP(=O)([O-])[O-])[C@@H](O)[C@H]1O>>*N[C@@H](CCC(=O)N[C@@H](CCC(=O)[O-])C(=O)[O-])C(*)=O.NC1=NC=NC2=C1N=CN2[C@@H]1O[C@H](COP(=O)([O-])OP(=O)([O-])[O-])[C@@H](O)[C@H]1O.O=P([O-])([O-])O.[H+]
Status: approved, chemically balanced.
Gene Ontology function: GO:0106437 protein-glutamic acid ligase activity, initiating
General form of 1 reaction(s):
- L-glutamyl-[tubulin] + L-glutamate + ATP = gamma-L-glutamyl-L-glutamyl-[tubulin] + ADP + phosphate + H(+) (RHEA:69192)

Enzymes curated in Swiss-Prot (19 proteins, 9 organisms):
- Caenorhabditis elegans: ttll-5, Tubulin polyglutamylase ttll-5 (E9P886; physiological direction left-to-right; by similarity); ttll-11, Tubulin polyglutamylase ttll-11 (H2KZM9; physiological direction left-to-right; experimental; PMID:29129530); ttll-4, Tubulin polyglutamylase ttll-4 (Q09647; physiological direction left-to-right; experimental; PMID:32747782)
- Homo sapiens (Human): TTLL4, Tubulin monoglutamylase TTLL4 (Q14679; physiological direction left-to-right; by similarity); TTLL5, Tubulin polyglutamylase TTLL5 (Q6EMB2; physiological direction left-to-right; by similarity); TTLL7, Tubulin polyglutamylase TTLL7 (Q6ZT98; physiological direction left-to-right; experimental; PMID:16901895, PMID:25959773); TTLL6, Tubulin polyglutamylase TTLL6 (Q8N841; physiological direction left-to-right; by similarity); TTLL11, Tubulin polyglutamylase TTLL11 (Q8NHH1; physiological direction left-to-right; by similarity)
- Legionella pneumophila subsp. pneumophila (strain Philadelphia 1 / ATCC 33152 / DSM 7513): sidJ, Calmodulin-dependent glutamylase SidJ (Q5ZTK6; experimental; PMID:31123136, PMID:31330531, PMID:31330532)
- Mus musculus (Mouse): Ttll6, Tubulin polyglutamylase TTLL6 (A4Q9E8; physiological direction left-to-right; experimental; PMID:17499049, PMID:32747782); Ttll7, Tubulin polyglutamylase TTLL7 (A4Q9F0; physiological direction left-to-right; experimental; PMID:16901895, PMID:17499049, PMID:19152315); Ttll11, Tubulin polyglutamylase TTLL11 (A4Q9F4; physiological direction left-to-right; experimental; PMID:17499049); Ttll4, Tubulin monoglutamylase TTLL4 (Q80UG8; physiological direction left-to-right; experimental; PMID:17499049, PMID:20530212, PMID:21074048, PMID:26829768); Ttll5, Tubulin polyglutamylase TTLL5 (Q8CHB8; physiological direction left-to-right; experimental; PMID:17499049)
- Xenopus tropicalis (Western clawed frog) (Silurana tropicalis): ttll7, Tubulin polyglutamylase TTLL7 (F7E540; physiological direction left-to-right; experimental; PMID:26875866, PMID:28576883)
- Caenorhabditis briggsae: ttll-4, Tubulin polyglutamylase ttll-4 (A8X9V4; physiological direction left-to-right; by similarity)
- Chlorocebus aethiops (Green monkey) (Cercopithecus aethiops): TTLL5, Tubulin polyglutamylase TTLL5 (Q6EEF3; physiological direction left-to-right; by similarity)
- Danio rerio (Zebrafish) (Brachydanio rerio): ttll6, Tubulin polyglutamylase ttll6 (A8CVX7; physiological direction left-to-right; by similarity)
- Pongo abelii (Sumatran orangutan) (Pongo pygmaeus abelii): TTLL5, Tubulin polyglutamylase TTLL5 (Q5R978; physiological direction left-to-right; by similarity)

Literature: PMID:25957412, PMID:15890843, PMID:18045879, PMID:17499049, PMID:1720781
